Receptor: FLT1+KDR
Organism: Homo sapiens

Ligands in cell-cell communication lists:
VEGFA (Vascular endothelial growth factor A, long form): listed by CellChatDB (via LIANA), CellChatDB v2, CellPhoneDB (via LIANA), CellPhoneDB v5, ICELLNET (via LIANA), ICELLNET v2, LIANA consensus, OmniPath ligrecextra; VEGF signalling; secreted signaling; Signaling by Vascular endothelial growth factor; ligand-receptor; Growth factor: VEGF family; PMID 16633338, 8806634, 11181169, 22828632
PGF (Placenta growth factor): listed by CellPhoneDB (via LIANA), CellPhoneDB v5, ICELLNET (via LIANA), ICELLNET v2, LIANA consensus, OmniPath ligrecextra; Signaling by Placenta growth factor; ligand-receptor; Growth factor: VEGF family; PMID 22828632, 8806634
VEGFB (Vascular endothelial growth factor B): listed by CellPhoneDB (via LIANA), CellPhoneDB v5, ICELLNET (via LIANA), ICELLNET v2, LIANA consensus, OmniPath ligrecextra; Signaling by Vascular endothelial growth factor; ligand-receptor; Growth factor: VEGF family; PMID 22828632, 8806634
NRP1 (Neuropilin-1): listed by OmniPath ligrecextra; stimulation
NRP2 (Neuropilin-2): listed by OmniPath ligrecextra; stimulation